Regulon: Zur regulon
Organism: Acinetobacter baumannii AB0057
Source: RegPrecise 3
Regulator type: Transcription factor
Regulation mode: repressor
Size: 9 genes in 7 operons
Method: comparative genomics reconstruction; positions are relative to the first gene's start codon
Biological process: Zinc homeostasis
Effector: Zinc ion, (Zn2+)
Regulator family: FUR
Regulator locus tag: AB57_0184
Regulog: Zur - Moraxellaceae

Regulated operons:
Operon yciC
  Site: GTTATGTTATAACATAACATTAT at -77 (score 6.4)
  yciC (AB57_3864): Putative metal chaperone, GTPase of COG0523 family
Operon znuA
  Site: ACTTTGTTATATTATAACATGCT at -51 (score 5.8)
  znuA (AB57_0185): Zinc ABC transporter, periplasmic-binding protein ZnuA
Operon omr1
  Site: GAAATGTTATAATATAACAAAAC at -51 (score 6.7)
  omr1 (AB57_3396): Zinc-regulated outer membrane receptor
Operon zur-znuC-znuB
  Site: AGCATGTTATAATATAACAAAGT at -111 (score 5.9)
  zur (AB57_0184): Zinc uptake regulation protein ZUR
  znuC (AB57_0183): Zinc ABC transporter, ATP-binding protein ZnuC
  znuB (AB57_0182): Zinc ABC transporter, inner membrane permease protein ZnuB
Operon omr1
  Site: TAAGTGTTATATTATAATATAAC at -41 (score 6)
  omr1 (AB57_3926): Zinc-regulated outer membrane receptor
Operon omr3
  Site: GTAACGTTATACTATTACATTTA at -54 (score 5.9)
  omr3 (AB57_0135): Ferrichrome-iron receptor
Operon rpmE2
  Site: TGAGTGTTATGTTATAACATTTC at -54 (score 6)
  rpmE2 (AB57_0468): LSU ribosomal protein L31p
